# Dacetuzumab (USAN)
KEGG drug D08896

Properties
Formula: C6452H9964N1732O1998S42
Exact mass: 145019.9592
Mol weight: 145109.36
Type: Peptide Monoclonal antibody

Efficacy
Antineoplastic, Anti-CD40 antibody

Targets
TNFRSF5 (CD40)

Classification
Target-based classification of drugs > Signaling molecules and receptors > Cytokine receptors > Tumor necrosis factor receptors > TNFRSF5 (CD40)

Comment
Treatment of CD40-positive cancers

Cross-references
CAS: 880486-59-9
PubChem: 96025579
